# ART5
Organism: Homo sapiens
Identifier: Q96L15
Protein name: Ecto-ADP-ribosyltransferase 5

Regulation collected from pathway and interaction resources:
E2F4 (Transcription factor E2F4) regulates transcription of ART5 [HTRIdb; PMID 17531812]

Intercellular roles and location: ecm, extracellular, secreted, transmembrane